Possible Homo sapiens genes, matched automatically to the figure's text: CDK2, GSK3B, CCND1, MMP9

Caption: Suppression of proliferation and invasion and enhanced apoptosis of breast cancer cells by inhibition of expression of PI3K and its downstream signaling pathway by oxymatrine.
Paper: Oxymatrine Inhibits the Proliferation and Invasion of Breast Cancer Cells via the PI3K Pathway. Lin Guo, et al. Cancer Manag Res. 2019;11:10499-10508. PMC6916680, F5
Pathway figure: Suppression of proliferation and invasion and enhanced apoptosis of breast cancer cells by inhibition of expression of PI3K and its downstream signaling pathway by oxymatrine
